One subsystem of OptFlux repository model iFF708, a genome-scale metabolic model of an organism that the file does not name: 2 reactions.

1. Probable hydrolase NIT2
   alpha-aminopropiononitrile => L-alanine + NH3  (cytosol)

2. Probable hydrolase NIT2
   gamma-amino-gamma-cyanobutanoate => L-glutamate + NH3  (cytosol)

Subsystem: Cyanoamino acid metabolism